3-oxochenodeoxycholoyl-CoA (cpd32588) in ModelSEED biochemistry

formula C45H68N7O19P3S, charge -4, mass 1136.049; SMILES C[C@H](CCC(=O)SCCNC(=O)CCNC(=O)[C@H](O)C(C)(C)COP(=O)([O-])OP(=O)([O-])OC[C@H]1O[C@@H](n2cnc3c(N)ncnc32)[C@H](O)[C@@H]1OP(=O)([O-])[O-])[C@H]1CC[C@H]2[C@@H]3[C@H](O)C[C@@H]4CC(=O)CC[C@]4(C)[C@H]3CC[C@]12C; InChIKey DDGZATCAACOBPH-LDYZKSDSSA-J

Synonyms: 3-dehydrochenodeoxycholoyl-CoA; 3-oxo-CDC-CoA(4-); 3alpha,7alpha-hydroxy-3-oxo-5beta-cholan-24-oyl-CoA(4-); 7alpha-hydroxy-3-oxochol-24-oyl-CoA

MetaCyc CPD-18819; ChEBI 136698

Formed in:
- NAD + Chenodeoxycholoyl-CoA <=> NADH + H+ + 3-oxochenodeoxycholoyl-CoA (rxn46416)
Consumed in:
- NAD + 3-oxochenodeoxycholoyl-CoA <=> NADH + H+ + 7alpha-hydroxy-3-oxochol-4-en-24-oyl-CoA (rxn41945)